Regulog: TnrA - Bacillales
Species: Bacillales
Database: RegPrecise 3
Biological process: Nitrogen assimilation
Effector: NrgB, ammonium uptake protein; NrgA, ammonium uptake protein; Feedback-inhibited GlnA, glutamine synthetase
Regulator family: MerR
Regulator type: Transcription factor
Regulation mode: repressor (activator)
Genomes: Bacillus clausii KSM-K16 (61 genes); Oceanobacillus iheyensis HTE831 (27 genes); Bacillus subtilis subsp. subtilis str. 168 (104 genes); Geobacillus kaustophilus HTA426 (32 genes); Bacillus halodurans C-125 (50 genes); Bacillus licheniformis DSM 13 (64 genes); Bacillus pumilus SAFR-032 (49 genes); Paenibacillus sp. JDR-2 (71 genes); Bacillus amyloliquefaciens FZB42 (85 genes); Anoxybacillus flavithermus WK1 (27 genes)
Most common sites: TGTTAAATAATTTCACA, TGTAAACAATCCTAACA, TGTAATAATATACAACT, TGGTAGGTTTTCTGACA, CGTCAGAAAATTTAACA, TGTCAGAAAATCTGCAA

Regulated gene orthologs, most conserved first:
- oppD (Oligopeptide ABC transporter ATP-binding protein): 9 of 10 genomes (ABC3094, OB2615, BSU11460, GK0814, BH3640, BLi01235, Pjdr2_5830, RBAM_011460, Aflv_2130)
- oppF (Oligopeptide ABC transporter ATP-binding protein): 9 of 10 genomes (ABC3093, OB2614, BSU11470, GK0815, BH3639, BLi01236, Pjdr2_5829, RBAM_011470, Aflv_2129)
- oppC (Oligopeptide ABC transporter permease): 9 of 10 genomes (ABC3091, OB2612, BSU11450, GK0813, BH3637, BLi01234, Pjdr2_5831, RBAM_011450, Aflv_2131)
- tnrA (Transcriptional regulator of nitrogen assimilation, MerR family): 9 of 10 genomes (ABC1760, BSU13310, GK1860, BH1494, BLi01490, BPUM_1230, Pjdr2_5154, RBAM_013130, Aflv_1544)
- nrgA (Ammonium transporter): 8 of 10 genomes (ABC3928, BSU36510, GK1452, BH3834, BLi03888, Pjdr2_2141, RBAM_033680, Aflv_1332)
- nasD (Nitrite reductase [NAD(P)H] large subunit (EC 1.7.1.4)): 7 of 10 genomes (ABC1621, BSU03300, GK1868, BH0613, BLi00484, Pjdr2_5917, RBAM_003510)
- nasE (Nitrite reductase [NAD(P)H] small subunit (EC 1.7.1.4)): 7 of 10 genomes (ABC1622, BSU03290, GK1867, BH0614, BLi00485, Pjdr2_5916, RBAM_003500)
- nasC (Assimilatory nitrate reductase large subunit (EC:1.7.99.4)): 7 of 10 genomes (ABC1624, BSU03310, GK1866, BH0615, BLi00483, Pjdr2_2176, RBAM_003520)
- oppA (Oligopeptide ABC transporter substrate-binding protein): 7 of 10 genomes (ABC3090, OB2611, BSU11430, BH3636, BLi01232, Pjdr2_5833, RBAM_011430)
- glnA (Glutamine synthetase type I (EC 6.3.1.2)): 7 of 10 genomes (OB1651, BSU17460, BH2360, BLi01993, BPUM_1637, RBAM_017260, Aflv_1507)
- glnR (Transcriptional regulator of nitrogen excess response, MerR family): 6 of 10 genomes (OB1650, BSU17450, BLi01992, BPUM_1636, RBAM_017250, Aflv_1508)
- oppB (Oligopeptide ABC transporter (permease)): 6 of 10 genomes (BSU11440, GK0812, BLi01233, Pjdr2_5832, RBAM_011440, Aflv_2132)
- recO (DNA recombination and repair protein RecO): 6 of 10 genomes (BSU25280, GK2486, BH1369, BLi02719, BPUM_2260, RBAM_023580)
- pucH (Allantoinase (EC 3.5.2.5)): 5 of 10 genomes (ABC3732, BSU32410, BH2309, Pjdr2_3313, RBAM_029500)
- glnQ (Glutamine transport ATP-binding protein GlnQ (TC 3.A.1.3.2)): 5 of 10 genomes (ABC0770, BSU27430, BPUM_2382, Pjdr2_2874, RBAM_024530)
- glnH (Glutamine ABC transporter, periplasmic glutamine-binding protein (TC 3.A.1.3.2)): 5 of 10 genomes (ABC0771, BSU27440, BPUM_2383, Pjdr2_2875, RBAM_024540)
- glnM (Glutamine transport system permease protein GlnP (TC 3.A.1.3.2)): 5 of 10 genomes (ABC0772, BSU27450, BPUM_2384, Pjdr2_2876, RBAM_024550)
- glnP (Glutamine transport system permease protein GlnP (TC 3.A.1.3.2)): 5 of 10 genomes (ABC0773, BSU27460, BPUM_2385, Pjdr2_2877, RBAM_024560)
- nasB (Nitrite reductase [NAD(P)H] large subunit (EC 1.7.1.4)): 5 of 10 genomes (ABC1623, BSU03320, BLi00482, Pjdr2_2175, RBAM_003530)
- dpo3 (DNA polymerase III, epsilon subunit): 5 of 10 genomes (ABC3926, GK1454, BH3832, Pjdr2_2143, Aflv_1334)
- appB (Oligopeptide ABC transporter (permease)): 5 of 10 genomes (ABC3092, OB2613, BSU11390, BH3638, RBAM_011390)
- appA (Oligopeptide ABC transporter (substrate-binding)): 5 of 10 genomes (ABC2414, OB2262, BSU11381, Pjdr2_4828, RBAM_011380)
- ilvB (Acetolactate synthase large subunit (EC 2.2.1.6)): 5 of 10 genomes (OB2623, BSU28310, BH3061, RBAM_025370, Aflv_0591)
- ycsI (Hypothetical protein): 5 of 10 genomes (OB3382, BSU04070, BLi00500, BPUM_0381, RBAM_004300)
- pucR (Transcriptional regulator of the purine degradation operon, PucR family): 5 of 10 genomes (BSU32420, BH0757, BLi03436, BPUM_2903, RBAM_029510)
- ykzB (Hypothetical protein): 5 of 10 genomes (BSU13320, GK1862, BPUM_1231, RBAM_013140, Aflv_1546)
- yuiA (Uncharacterized conserved protein contain two CXXC motifs): 5 of 10 genomes (BSU32090, BH3406, BLi03391, BPUM_2871, RBAM_029140)
- yuiB (Hypothetical protein): 5 of 10 genomes (BSU32080, BH3405, BLi03390, BPUM_2870, RBAM_029130)
- yuiC (Hypothetical protein): 5 of 10 genomes (BSU32070, BH3404, BLi03389, BPUM_2869, RBAM_029120)
- yclF (Di-tripeptide-proton ABC symporter): 5 of 10 genomes (BSU03670, GK2020, BLi00449, BPUM_0343, RBAM_003840)
- ureA (Urease gamma subunit (EC 3.5.1.5)): 5 of 10 genomes (BSU36660, GK1932, BH0252, Pjdr2_4328, RBAM_033830)
- ureB (Urease beta subunit (EC 3.5.1.5)): 5 of 10 genomes (BSU36650, GK1931, BH0253, Pjdr2_4327, RBAM_033820)
- ureC (Urease alpha subunit (EC 3.5.1.5)): 5 of 10 genomes (BSU36640, GK1930, BH0254, Pjdr2_4326, RBAM_033810)
- nasF (Uroporphyrinogen-III methyltransferase (EC 2.1.1.107) / Uroporphyrinogen-III synthase (EC 4.2.1.75)): 4 of 10 genomes (ABC1620, BSU03280, BLi00486, RBAM_003490)
- nasA (Nitrate/nitrite transporter): 4 of 10 genomes (ABC1625, BSU03330, BLi00365, RBAM_003540)
- appD (Glutathione import ATP-binding protein): 4 of 10 genomes (ABC0567, OB2264, BSU11360, RBAM_011360)
- appF (Glutathione import ATP-binding protein): 4 of 10 genomes (ABC0568, OB2263, BSU11370, RBAM_011370)
- appC (Oligopeptide ABC transporter (permease)): 4 of 10 genomes (ABC2412, OB2260, BSU11400, RBAM_011400)
- glnA2 (Glutamine synthetase type I (EC 6.3.1.2)): 4 of 10 genomes (ABC3940, GK1637, BH3867, Aflv_1403)
- ilvH (Acetolactate synthase small subunit (EC 2.2.1.6)): 4 of 10 genomes (OB2622, BSU28300, RBAM_025360, Aflv_0592)
- ilvC (Ketol-acid reductoisomerase (EC 1.1.1.86)): 4 of 10 genomes (OB2621, BSU28290, RBAM_025350, Aflv_0593)
- leuA (2-isopropylmalate synthase (EC 2.3.3.13)): 4 of 10 genomes (OB2620, BSU28280, RBAM_025340, Aflv_0594)
- leuB (3-isopropylmalate dehydrogenase (EC 1.1.1.85)): 4 of 10 genomes (OB2619, BSU28270, RBAM_025330, Aflv_0595)
- leuC (3-isopropylmalate dehydratase large subunit (EC 4.2.1.33)): 4 of 10 genomes (OB2618, BSU28260, RBAM_025320, Aflv_0596)
- leuD (3-isopropylmalate dehydratase small subunit (EC 4.2.1.33)): 4 of 10 genomes (OB2617, BSU28250, RBAM_025310, Aflv_0597)
- alsT (Sodium/alanine symporter family protein): 4 of 10 genomes (BSU18120, BH1772, BLi02069, RBAM_017940)
- argC (N-acetyl-gamma-glutamyl-phosphate reductase (EC 1.2.1.38)): 4 of 10 genomes (BSU11190, BLi01206, BPUM_1042, RBAM_011190)
- argJ (Glutamate N-acetyltransferase (EC 2.3.1.35) / N-acetylglutamate synthase (EC 2.3.1.1)): 4 of 10 genomes (BSU11200, BLi01207, BPUM_1043, RBAM_011200)
- argB (Acetylglutamate kinase (EC 2.7.2.8)): 4 of 10 genomes (BSU11210, BLi01208, BPUM_1044, RBAM_011210)
- argD (Acetylornithine aminotransferase (EC 2.6.1.11)): 4 of 10 genomes (BSU11220, BLi01209, BPUM_1045, RBAM_011220)
- carA (Carbamoyl-phosphate synthase small chain (EC 6.3.5.5)): 4 of 10 genomes (BSU11230, BLi01210, BPUM_1046, RBAM_011230)
- carB (Carbamoyl-phosphate synthase large chain (EC 6.3.5.5)): 4 of 10 genomes (BSU11240, BLi01211, BPUM_1047, RBAM_011240)
- argF (Ornithine carbamoyltransferase (EC 2.1.3.3)): 4 of 10 genomes (BSU11250, BLi01212, BPUM_1048, RBAM_011250)
- gltA (Glutamate synthase [NADPH] large chain (EC 1.4.1.13)): 4 of 10 genomes (BSU18450, BLi02162, BPUM_1814, RBAM_018620)
- gltB (Glutamate synthase [NADPH] small chain (EC 1.4.1.13)): 4 of 10 genomes (BSU18440, BLi02161, BPUM_1813, RBAM_018610)
- gltC (Transcriptional regulator of glutamate biosynthesis (LysR family)): 4 of 10 genomes (BSU18460, BLi02163, BPUM_1815, RBAM_018630)
- yqzL (Hypothetical protein): 4 of 10 genomes (BSU25289, GK2487, BH1368, BPUM_2261)
- yclG (Pectate lyase family protein): 4 of 10 genomes (BSU03680, BLi00451, BPUM_0344, RBAM_003850)
- lamB (Lactam utilization protein LamB): 4 of 10 genomes (BSU04050, BLi00498, BPUM_0379, RBAM_004280)
- ycsG (Permease (transport protein)): 4 of 10 genomes (BSU04060, BLi00499, BPUM_0380, RBAM_004290)
- kipI (Allophanate hydrolase 2 subunit 1 (EC 3.5.1.54)): 4 of 10 genomes (BSU04080, BLi00501, BPUM_0382, RBAM_004310)
- kipA (Allophanate hydrolase 2 subunit 2 (EC 3.5.1.54)): 4 of 10 genomes (BSU04090, BLi00502, BPUM_0383, RBAM_004320)
- kipR (Transcriptional regulator of initiation of developmental transcription at the onset of sporulation, IclR family): 4 of 10 genomes (BSU04100, BLi00503, BPUM_0384, RBAM_004330)
- ydaB (Long-chain-fatty-acid--CoA ligase (EC 6.2.1.3)): 4 of 10 genomes (BSU04170, BLi00300, BPUM_0239, RBAM_004400)
- yodF (Na+/solute symporter): 4 of 10 genomes (BSU19580, BLi02278, BPUM_1878, RBAM_019340)
- ysnE (GNAT family acetyltransferase): 4 of 10 genomes (BSU28330, BH1073, BPUM_3242, RBAM_035380)
- ywrD (Gamma-glutamyltranspeptidase (EC 2.3.2.2)): 4 of 10 genomes (BSU36100, BLi03850, Pjdr2_5903, RBAM_033270)
- rapJ (Response regulator aspartate phosphatase I (EC 3.1.-.-)): 4 of 10 genomes (BSU02820, BLi03446, BPUM_1615, RBAM_003080)
- ilvD (Dihydroxy-acid dehydratase (EC 4.2.1.9)): 4 of 10 genomes (GK2046, BLi02324, BPUM_1922, Aflv_1238)
- arcD (Arginine/ornithine antiporter ArcD): 3 of 10 genomes (ABC3733, BH2308, BLi03438)
- pucA (Xanthine dehydrogenase subunit A): 3 of 10 genomes (ABC3744, BSU32510, Pjdr2_3325)
- pucB (Xanthine dehydrogenase): 3 of 10 genomes (ABC3743, BSU32500, Pjdr2_3324)
- pucC (Xanthine dehydrogenase, FAD binding subunit (EC 1.17.1.4)): 3 of 10 genomes (ABC3742, BSU32490, Pjdr2_3319)
- pucD (Xanthine dehydrogenase, molybdenum binding subunit (EC 1.17.1.4)): 3 of 10 genomes (ABC3741, BSU32480, Pjdr2_3318)
- thyB (Thymidylate synthase (EC 2.1.1.45)): 3 of 10 genomes (OB1740, Pjdr2_2655, Aflv_1455)
- dfrA (Dihydrofolate reductase (EC 1.5.1.3)): 3 of 10 genomes (OB1739, Pjdr2_2656, Aflv_1454)
- degU (Transcriptional regulator essential for degradative enzyme expression and competence regulation, OmpR family): 3 of 10 genomes (OB2519, BSU35490, BPUM_3198)
- nrgB (Nitrogen regulatory protein P-II): 3 of 10 genomes (BSU36520, BLi03889, RBAM_033690)
- pel (Pectate lyase precursor (EC 4.2.2.2)): 3 of 10 genomes (BSU07560, BLi01404, RBAM_007720)
- pgdS (Gamma-DL-glutamyl hydrolase PgsS (EC 3.4.19.-)): 3 of 10 genomes (BSU35860, BLi03835, BPUM_3255)
- pucL (2-oxo-4-hydroxy-4-carboxy-5-ureidoimidazoline decarboxylase (EC 4.1.1.n1) / Uricase (EC 1.7.3.3)): 3 of 10 genomes (BSU32450, BH0759, Pjdr2_3315)
- pucM (5-hydroxyisourate hydrolase): 3 of 10 genomes (BSU32460, BH0760, Pjdr2_3314)
- ykoL (Hypothetical protein): 3 of 10 genomes (BSU13330, BPUM_1232, RBAM_013150)
- yhjC (Hypothetical protein): 3 of 10 genomes (BSU19579, BLi02277, BPUM_1877)
- yumC (Thioredoxin reductase (EC 1.8.1.9)): 3 of 10 genomes (BSU32110, BH3408, RBAM_029160)
- ywdK (Uncharacterized small membrane protein): 3 of 10 genomes (BSU37930, Pjdr2_4626, RBAM_035180)
- ywoF (Pectin lyase like protein): 3 of 10 genomes (BSU36460, BLi02095, BPUM_3499)
- urtA (Urea ABC transporter, urea binding protein): 3 of 10 genomes (GK1937, BH0251, Pjdr2_0557)
- urtB (Urea ABC transporter, permease protein UrtB): 3 of 10 genomes (GK1936, BH0250, Pjdr2_0558)
- urtC (Urea ABC transporter, permease protein UrtC): 3 of 10 genomes (GK1935, BH0249, Pjdr2_0559)
- utrD (Urea ABC transporter, ATPase protein UrtD): 3 of 10 genomes (GK1934, BH0248, Pjdr2_0560)
- urtE (Urea ABC transporter, ATPase protein UrtE): 3 of 10 genomes (GK1933, BH0247, Pjdr2_0561)
- ureF (Urease accessory protein UreF): 3 of 10 genomes (GK1928, BH0256, Pjdr2_4325)
- ureG (Urease accessory protein UreG): 3 of 10 genomes (GK1927, BH0257, Pjdr2_4324)
- ureD (Urease accessory protein UreD): 3 of 10 genomes (GK1926, BH0258, Pjdr2_4323)
- nagA (N-acetylglucosamine-6-phosphate deacetylase (EC 3.5.1.25)): 3 of 10 genomes (BH0421, BLi04348, RBAM_032200)
- nagB (Glucosamine-6-phosphate deaminase (EC 3.5.99.6)): 3 of 10 genomes (BH0420, BLi04349, RBAM_032210)
- pucG (Serine--pyruvate aminotransferase (EC 2.6.1.51) / L-alanine:glyoxylate aminotransferase (EC 2.6.1.44)): 3 of 10 genomes (BH0762, BLi03434, Pjdr2_3311)
- ykgA (Arginine deiminase (EC 3.5.3.6)): 3 of 10 genomes (BLi01401, BPUM_1193, RBAM_012870)
- gsiC (Glutathione transport system permease): 2 of 10 genomes (ABC0565, Aflv_0359)
- gsiD (Glutathione transport system permease): 2 of 10 genomes (ABC0566, Aflv_0360)
- gsiA (Glutathione import ATP-binding protein): 2 of 10 genomes (ABC1240, Aflv_0358)
- pucE (Xanthine dehydrogenase iron-sulfur subunit (EC 1.17.1.4)): 2 of 10 genomes (ABC3740, BSU32470)
- yrbD (Sodium/proton-dependent alanine transporter): 2 of 10 genomes (ABC3708, BSU27810)
- gltT (H(+)/sodium-glutamate symporter): 2 of 10 genomes (OB0021, BH3820)
- yycB (Cyanate MFS transporter): 2 of 10 genomes (OB0268, BSU40480)
- nrgB2 (Nitrogen regulatory protein P-II): 2 of 10 genomes (OB1212, BLi01176)
- nrgA2 (Ammonium transporter): 2 of 10 genomes (OB1211, BLi01175)
- capB (Poly-gamma-glutamate synthase subunit (EC 6.3.2.-)): 2 of 10 genomes (BSU35900, BPUM_3259)
- capC (Poly-gamma-glutamate synthase subunit (EC 6.3.2.-)): 2 of 10 genomes (BSU35890, BPUM_3258)
- capA (Poly-gamma-glutamate synthase subunit (EC 6.3.2.-)): 2 of 10 genomes (BSU35880, BPUM_3257)
- capE (Poly-gamma-glutamate synthase subunit (EC 6.3.2.-)): 2 of 10 genomes (BSU35870, BPUM_3256)
- yttA (Hypothetical protein): 2 of 10 genomes (BSU30360, RBAM_032990)
- yvgT (Hypothetical membrane protein): 2 of 10 genomes (BSU33460, RBAM_030630)
- ywdI (Hypothetical protein): 2 of 10 genomes (BSU37950, RBAM_035200)
- ywdJ (Xanthine permease): 2 of 10 genomes (BSU37940, RBAM_035190)
- rpiB (Ribose 5-phosphate isomerase B (EC 5.3.1.6)): 2 of 10 genomes (BSU36920, RBAM_034080)
- ywlG (Hypothetical protein ywlG): 2 of 10 genomes (BSU36910, RBAM_034070)
- yycC (Hypothetical protein): 2 of 10 genomes (BSU40470, RBAM_037500)
- yycA (Putative glycosyl transferase): 2 of 10 genomes (BSU40490, RBAM_037510)
- yxkC (Hypothetical protein): 2 of 10 genomes (BSU38850, RBAM_036070)
- pucI (Allantoin permease): 2 of 10 genomes (BSU36470, RBAM_033650)
- gabP (Gamma-aminobutyrate (GABA) permease): 2 of 10 genomes (BSU06310, RBAM_006710)
- dppE (Oligopeptide ABC transporter (oligopeptide-binding protein)): 2 of 10 genomes (GK0811, Aflv_2133)
- ureE (Urease accessory protein UreE): 2 of 10 genomes (GK1929, BH0255)
- nagP (PTS system, N-acetylglucosamine-specific IIB component (EC 2.7.1.69) / PTS system, N-acetylglucosamine-specific IIC component (EC 2.7.1.69)): 2 of 10 genomes (BH0422, BLi04352)
- ilvE (Branched-chain amino acid aminotransferase (EC 2.6.1.42)): 2 of 10 genomes (BLi02962, BPUM_2473)
- nagR (Transcriptional regulator of N-Acetylglucosamine utilization, GntR family): 2 of 10 genomes (BLi04350, RBAM_032220)
- pucF (Allantoate amidohydrolase (EC 3.5.3.9)): 2 of 10 genomes (BLi03435, Pjdr2_3312)
- pucJ (Xanthine permease): 1 of 10 genomes (BSU32430)
- pucK (Xanthine permease): 1 of 10 genomes (BSU32440)
- ansZ (L-asparaginase (EC 3.5.1.1)): 1 of 10 genomes (BSU02690)
- ysnD (Hypothetical protein): 1 of 10 genomes (BSU28320)
- ureH (Urease accessory protein ureH): 1 of 10 genomes (GK1925)
- BH0612 (Nitrate/nitrite transporter): 1 of 10 genomes (BH0612)
- BH3833 (Predicted nucleotidyltransferase DUF294 family): 1 of 10 genomes (BH3833)
- BH3641 (Transcriptional regulator, Lrp/AsnC family): 1 of 10 genomes (BH3641)
- BH0758 (Uricase (EC 1.7.3.3)): 1 of 10 genomes (BH0758)
- BH0761 (N-carbamoyl-L-amino acid hydrolase (EC 3.5.1.87)): 1 of 10 genomes (BH0761)
- BH0746 (N-ethylammeline chlorohydrolase): 1 of 10 genomes (BH0746)
- braB (Branched-chain amino acid transport system carrier protein): 1 of 10 genomes (BLi03102)
- brnQ (Branched-chain amino acid transport system carrier protein): 1 of 10 genomes (BLi02096)
